Curated chemical-gene interactions, Comparative Toxicogenomics Database
Organism: Homo sapiens

Interactions in context:
- the compound inhibits the reaction [Metribolone results in increased activity of AR protein] (PMID 18324785)

Compound: 4-benzylpyridine (MeSH C074927)
